EC 3.4.24.B2: oligoendopeptidase F (BRENDA)
Reaction: proteolytic cleavage of proteins at Leu-Gly
Class: Hydrolases > Acting on peptide bonds (peptidases) > Metalloendopeptidases
Synonyms: alkaline endopeptidase, GT-SM3B, LEPI, M03.007, oligopeptidase F, PepF, PepF1, PepF2, PepFBa

Protein in Geobacillus thermoleovorans: W5RWH8 (formerly Geobacillus lituanicus DSM 15325, gene GT-SM3B) [Jasilionis 2015]
Substrates and products in Geobacillus thermoleovorans: carbobenzoxy-Gly-Pro-Gly-Gly-Pro-Ala + H2O -> ? [Jasilionis 2015]; the enzyme shows hydrolytic activity against short-chain collagenous peptides, gelatin-derived oligopeptides, type I collagen-derived oligopeptides, and raw collagen extract oligopeptides [Jasilionis 2015]
Metals and ions in Geobacillus thermoleovorans: Li+ (5% activation at 1 mM) [Jasilionis 2015]; Mg2+ (21% activation at 1 mM) [Jasilionis 2015]; no effect by 1 mM K+ and 1-5 mM Ca2+ [Jasilionis 2015]; Na+ (27% activation at 1 mM) [Jasilionis 2015]; Zn2+ (the enzyme contains a conservative zinc metallopeptidase motif, His400-Glu401-X-XHis404) [Jasilionis 2015]
Activators (+) in Geobacillus thermoleovorans: glycerol (26% inhibition at 5%, 15% ativation at 1%) [Jasilionis 2015]; TCEP (10% activation at 1 mM) [Jasilionis 2015]
Inhibitors (-) in Geobacillus thermoleovorans: 2-mercaptoethanol (14% inhibition at 1 mM) [Jasilionis 2015]; Brij 35 (complete inhibition at 1 mM) [Jasilionis 2015]; Brij 58 (complete inhibition at 1 mM) [Jasilionis 2015]; Co2+ (6% inhibition at 1 mM) [Jasilionis 2015]; Cu2+ (47% inhibition at 1 mM) [Jasilionis 2015]; DTT (42% inhibition at 1 mM) [Jasilionis 2015]; ethylene glycol (34% inhibition at 1%) [Jasilionis 2015]; Fe3+ (77% inhibition at 1 mM) [Jasilionis 2015]; glycerol (26% inhibition at 5%, 15% ativation at 1%) [Jasilionis 2015]; Guanidine-HCl (22% inhibition at 1 mM) [Jasilionis 2015]; Mn2+ (51% inhibition at 1 mM) [Jasilionis 2015]; Ni2+ (41% inhibition at 1 mM) [Jasilionis 2015]; SDS (48% inhibition at 1 mM, complete inhibition at 10 mM) [Jasilionis 2015]; Triton X-100 (37% inhibition at 1%) [Jasilionis 2015]; Triton X-305 (98% inhibition at 1%) [Jasilionis 2015]; Tween 20 (33% inhibition at 0.1%) [Jasilionis 2015]; Tween 40 (42% inhibition at 0.1%) [Jasilionis 2015]; Tween 60 (38% inhibition at 0.1%) [Jasilionis 2015]; Tween 80 (58% inhibition at 0.1%) [Jasilionis 2015]; Zn2+ (14% inhibition at 1 mM) [Jasilionis 2015]
KM in Geobacillus thermoleovorans: 0.00217 mM for Carbobenzoxy-Gly-Pro-Gly-Gly-Pro-Ala (pH 7.3, 40°C, recombinant wild-type enzyme) [Jasilionis 2015]
kcat in Geobacillus thermoleovorans: 5.99 s-1 for Carbobenzoxy-Gly-Pro-Gly-Gly-Pro-Ala (pH 7.3, 40°C, recombinant wild-type enzyme) [Jasilionis 2015]
Function in Geobacillus thermoleovorans: evolution (the enzyme belongs to the M3B subfamily of metallopeptidases and displays the highest amino acid sequence identity (40.3%) to the oligopeptidase PepFBa from mesophilic Bacillus amyloliquefaciens 23-7A among the characterized oligopeptidases) [Jasilionis 2015]
Localisation in Geobacillus thermoleovorans: extracellular (the enzyme sequence contains a 23-residue signal peptide) [Jasilionis 2015]
Subunits in Geobacillus thermoleovorans: homodimer (2 * 67700, enzyme without signal peptide, SDS-PAGE, 2 * 70200, enzyme with signal peptide, SDS-PAGE) [Jasilionis 2015]; both the homodimer and monomer are catalytically active [Jasilionis 2015]
Molecular weight in Geobacillus thermoleovorans: 67700 Da (2 * 67700, enzyme without signal peptide, SDS-PAGE, 2 * 70200, enzyme with signal peptide, SDS-PAGE) [Jasilionis 2015]; 70200 Da (2 * 67700, enzyme without signal peptide, SDS-PAGE, 2 * 70200, enzyme with signal peptide, SDS-PAGE) [Jasilionis 2015]
pH optimum in Geobacillus thermoleovorans: 7.3 [Jasilionis 2015]
pH range in Geobacillus thermoleovorans: 4-8.5 (activity range, profile overview) [Jasilionis 2015]
Temperature optimum in Geobacillus thermoleovorans: 40 °C [Jasilionis 2015]
Temperature range in Geobacillus thermoleovorans: 10-75 °C (activity range, profile overview) [Jasilionis 2015]
pH stability in Geobacillus thermoleovorans: 5-10 (recombinant enzyme, stable at with over 60% of maximal activity) [Jasilionis 2015]
Thermal stability in Geobacillus thermoleovorans: 50 °C (purified recombinant enzyme, 84% activity remaining) [Jasilionis 2015]; 60 °C (purified recombinant enzyme, 71% activity remaining after 1 h) [Jasilionis 2015]; 70 °C (purified recombinant enzyme, 30% activity remaining after 1 h) [Jasilionis 2015]; 80 °C (purified recombinant enzyme, no activity remaining after 1 h) [Jasilionis 2015]
Cloning in Geobacillus thermoleovorans: gene GT-SM3B, DNA and amino acid sequence determination and analysis, sequence comparisons, expression of the soluble enzyme with introduced N-terminal hexahistidine thrombin-cleavable tag in Escherichia coli strain BL21 (DE3) cytoplasm and secretion of the enzyme [Jasilionis 2015]
Purification in Geobacillus thermoleovorans: recombinant secreted enzyme from Escherichia coli strain BL21 (DE3) culture medium by dialysis, anion exchange and cation exchange chromatography [Jasilionis 2015]
Names used in Geobacillus thermoleovorans: GT-SM3B [Jasilionis 2015]; oligopeptidase F (UniProt) [Jasilionis 2015]

Protein in Lactococcus lactis: pepF1 (P54124) (subsp. cremoris, i.e. Streptococcus cremoris, located on natural 55kb lactose-protease plasmid) [Monnet 1994]; subsp. cremoris NCDO763 and subsp. lactis IL1403 [Monnet 2004]
Reaction and mechanism in Lactococcus lactis: proteolytic cleavage of proteins at Leu-Gly (cleavage of Gly-/-Xaa, enzyme often cleaves Phe-/-Xaa, with X being hydrophilic or basic, and with proline in position P'2 of the cleaved bond, no cleavage of bonds involving acidic residues) [Monnet 1994]
Natural substrates and products in Lactococcus lactis: protein + H2O -> peptides [Monnet 1994]
Substrates and products in Lactococcus lactis: adrenocorticotropic hormone fragment 1-10 + H2O -> SYSMEHF + RWG [Monnet 1994]; adrenocorticotropic hormone fragment 1-14 + H2O -> SYSMEHF + RWG + KPVG [Monnet 1994]; adrenocorticotropic hormone fragment 1-17 + H2O -> SYSMEHF + RWG + KPV + GKKR [Monnet 1994]; adrenocorticotropic hormone fragment 4-10 + H2O -> MEHF + RWG [Monnet 1994]; beta-casomorphin + H2O -> YPFP + GPI [Monnet 1994]; bradykinin + H2O -> RPPGF + SPR (best substrate) [Monnet 1994]; DesPro2bradykinin + H2O -> RPGF + SPFR [Monnet 1994]; insulin chain B fragment 22-30 + H2O -> RGFF + Tyr + TPKA [Monnet 1994]; Lys1bradykinin + H2O -> KPPGF + SPFR [Monnet 1994]; no activity with bradykinin fragment 2-10, Lys-p-nitroanilide, Gly-Pro-p-nitroanilide, adrenocorticotropic hormone fragment 1-4 SYSM and fragment 1-24, PQFY, Cbz-GPLGP, leucin enkephalin YGGFL, glucagon, full length insulin chain B, caseins [Monnet 1994]; neurotensin + H2O -> Pyr-LYENKPR + RPYIL [Monnet 1994]; protein + H2O -> peptides (wide pH-dependent substrate specificity, cleaves peptides of length between 7 and 17 amino acids) [Monnet 1994]; substance P fragment 2-11 + H2O -> PKPQQ + Phe + Phe + GLM-NH2 [Monnet 1994]; 7-methoxycoumarin-4-acetyl-Pro-Leu-Gly-Pro-D-Lys-(2,4-dinitrophenyl) + H2O -> ? [Monnet 2004]; bradykinin + H2O -> ? (best substrate among peptides) [Monnet 2004]
Metals and ions in Lactococcus lactis: Zn2+ (zinc binding site, HEXXH motif) [Monnet 1994]; Zn2+ (zinc-binding motif HGXXH) [Monnet 2004]
Inhibitors (-) in Lactococcus lactis: 1,10-phenanthroline (1 mM inhibits) [Monnet 2004]; EDTA (1 mM inhibits, inhibition can be restored with Mn2+ and Co2+) [Monnet 2004]; NaCl (0.001 mM decreases enzyme activity by 25%) [Monnet 2004]
Specific activity in Lactococcus lactis: 22.42 µmol/min/mg (purified enzyme) [Monnet 1994]
Localisation in Lactococcus lactis: cytoplasm [Monnet 2004]
Subunits in Lactococcus lactis: x * 70000, SDS-PAGE [Monnet 1994]; monomer [Monnet 2004]
Molecular weight in Lactococcus lactis: 70000 Da (x * 70000, SDS-PAGE) [Monnet 1994]; 70000 Da (sequence analysis) [Monnet 2004]; 90000 Da (gel filtration) [Monnet 2004]; 98000 Da (gel filtration) [Monnet 2004]
pH optimum in Lactococcus lactis: substrate specificty is pH-dependent [Monnet 1994]; 7-9 [Monnet 2004]
Temperature optimum in Lactococcus lactis: 40 °C [Monnet 2004]
Cloning in Lactococcus lactis: gene pepF, DNA and amino acid sequence determination and analysis [Monnet 1994]
Purification in Lactococcus lactis: to homogeneity, 75fold [Monnet 1994]; by chromatography [Monnet 2004]
Names used in Lactococcus lactis: M03.007 (Merops-ID) [Monnet 1994]; PepF [Monnet 1994, Monnet 2004]; alkaline endopeptidase [Monnet 2004]; LEPI [Monnet 2004]; PepF1 [Monnet 2004]; PepF2 [Monnet 2004]

Protein in Bacillus amyloliquefaciens: pepF (Q71E77) [Chao 2006]
Substrates and products in Bacillus amyloliquefaciens: 4-phenylazobenzyloxycarbonyl-L-Pro-Leu-Gly-L-Pro-D-Arg + H2O -> ? [Chao 2006]; no hydrolytic activities on bradykinin residues 1 to 5 [Chao 2006]; N-(3-(2-furyl)acryloyl)-Leu-Gly-Pro-Ala + H2O -> ? [Chao 2006]; N-carboxylbenzoyl-Gly-Pro-Leu-Gly-Pro + H2O -> ? [Chao 2006]
Metals and ions in Bacillus amyloliquefaciens: Ca2+ (increases activity) [Chao 2006]; Mg2+ (increases activity) [Chao 2006]; Zn2+ (zinc-binding motif, molar ratio of 1.87 Zn2+ to PepFBa) [Chao 2006]
Inhibitors (-) in Bacillus amyloliquefaciens: 1,10-phenanthroline (strongly inhibits at 10 mM) [Chao 2006]; Cd2+ (inhibits at 10 mM) [Chao 2006]; Cu2+ (inhibits at 10 mM) [Chao 2006]; EDTA (strongly inhibits at 10 mM, inhibition can by restored by Ca2+, Mg2+ and Co2+) [Chao 2006]; Fe2+ (inhibits at 10 mM) [Chao 2006]; not inhibited by E-64, iodoacetamide, phosphoramidon and pehylmethylsulfonyl fluoride [Chao 2006]; Pb2+ (inhibits at 10 mM) [Chao 2006]
KM in Bacillus amyloliquefaciens: 0.0992 mM for N-(3-(2-furyl)acryloyl)-Leu-Gly-Pro-Ala [Chao 2006]
Specific activity in Bacillus amyloliquefaciens: 20.7 µmol/min/mg (with N-(3-(2-furyl)acryloyl)-Leu-Gly-Pro-Ala as substrate) [Chao 2006]
Subunits in Bacillus amyloliquefaciens: homodimer [Chao 2006]
Molecular weight in Bacillus amyloliquefaciens: 69000 Da (SDS-PAGE, purified enzyme) [Chao 2006]; 77050 Da (sequence analysis) [Chao 2006]; 170000 Da (gel filtration, native enzyme) [Chao 2006]
pH optimum in Bacillus amyloliquefaciens: 7 [Chao 2006]
Temperature optimum in Bacillus amyloliquefaciens: 45 °C [Chao 2006]
Thermal stability in Bacillus amyloliquefaciens: 40 °C (stable for 1 h, thermally inactive at temperatures over 55°C) [Chao 2006]
Cloning in Bacillus amyloliquefaciens: from a Bacillus amyloliquefaciens 23-7A library [Chao 2006]
Purification in Bacillus amyloliquefaciens: 1035fold [Chao 2006]
Application in Bacillus amyloliquefaciens: PepFBa can facilitate sporulation by processing a pro-Phr into active pentapeptides [Chao 2006]
Names used in Bacillus amyloliquefaciens: PepFBa [Chao 2006]

Protein in Caulobacter vibrioides: strain, LS2195, aquatic bacterium [Braz 2002]
Natural substrates and products in Caulobacter vibrioides: protein + H2O -> peptides (enzyme is not essential for growth or development) [Braz 2002]
Substrates and products in Caulobacter vibrioides: protein + H2O -> peptides [Braz 2002]
Metals and ions in Caulobacter vibrioides: Zn2+ (zinc binding site, HEXGH motif) [Braz 2002]
Inhibitors (-) in Caulobacter vibrioides: dithiothreitol [Braz 2002]
Localisation in Caulobacter vibrioides: extracellular (minor part) [Braz 2002]
Variants in Caulobacter vibrioides: disruption of the gene by insertion leads to 70% reduction of activity, but does not produce any growth defects [Braz 2002]
Cloning in Caulobacter vibrioides: gene pepF, DNA sequence determination and analysis, 2 putative promotor regions, operon expression is independent of the transcription regulator CtrA [Braz 2002]
Names used in Caulobacter vibrioides: M03.007 (Merops-ID) [Braz 2002]; PepF [Braz 2002]

Protein in Aeromonas hydrophila: studied in [Du 2016]
Function in Aeromonas hydrophila: evolution (enzyme PepF is a metallopeptidase belonging to the M3 family) [Du 2016]; malfunction (the mutant strain TM90, in which gene pepF, encoding oligopeptidase F, is disturbed, shows significant upregulation of biofilm formation compared to the parental strain. The TM90 colony phenotype is smaller, more transparent, and splendent. The adhesive ability of TM90 to HEP-G2 cells is significantly increased compared with the parental strain. Fifty percent lethal dose (LD50) determinations in zebrafish demonstrats that the enhanced-biofilm mutant TM90 is highly attenuated relative to the wild-type strain) [Du 2016]; physiological function (Aeromonas hydrophila oligopeptidase F, encoded by gene pepF, is negatively involved in biofilm formation. Enzyme PepF might contribute to Aeromonas hydrophila virulence) [Du 2016]
Variants in Aeromonas hydrophila: identification of the TM90 mutant strain with defective pepF, phenotype, overview [Du 2016]
Subunits in Aeromonas hydrophila: x * 68400, about, sequence calculation [Du 2016]
pI in Aeromonas hydrophila: 5.42 (sequence calculation) [Du 2016]
Cloning in Aeromonas hydrophila: screening of a EZ-Tn5 transposon random mutant library and cloning of gene pepF, DNA and amino acid sequence determination and analysis, real-time quantitative PCR expression analysis [Du 2016]
Names used in Aeromonas hydrophila: PepF [Du 2016]

Protein in Bacillus amyloliquefaciens 23-7A: pepF (Q71E77) [Chao 2006]
Substrates and products in Bacillus amyloliquefaciens 23-7A: 4-phenylazobenzyloxycarbonyl-L-Pro-Leu-Gly-L-Pro-D-Arg + H2O -> ? [Chao 2006]; no hydrolytic activities on bradykinin residues 1 to 5 [Chao 2006]; N-(3-(2-furyl)acryloyl)-Leu-Gly-Pro-Ala + H2O -> ? [Chao 2006]; N-carboxylbenzoyl-Gly-Pro-Leu-Gly-Pro + H2O -> ? [Chao 2006]

Protein in Bacillus subtilis: studied in [Monnet 2004]
Cloning in Bacillus subtilis: overexpression in Bacillus subtilis [Monnet 2004]
Application in Bacillus subtilis: overexpression in Bacillus subtilis inhibits sporulation initiation [Monnet 2004]
Names used in Bacillus subtilis: PepF [Monnet 2004]

Protein in Caulobacter vibrioides LS2195: strain, LS2195, aquatic bacterium [Braz 2002]
Natural substrates and products in Caulobacter vibrioides LS2195: protein + H2O -> peptides (enzyme is not essential for growth or development) [Braz 2002]
Substrates and products in Caulobacter vibrioides LS2195: protein + H2O -> peptides [Braz 2002]

Protein in Borreliella burgdorferi / Caldanaerobacter subterraneus subsp. tengcongensis / Caldicellulosiruptor saccharolyticus / Chlamydia muridarum / Chlamydia pneumoniae / Chlamydia trachomatis / Clostridium perfringens / Deinococcus radiodurans / Fusobacterium nucleatum / Halobacterium sp. / Listeria innocua / Listeria monocytogenes / Mycoplasma capricolum / Mycoplasma genitalium / Mycoplasma pneumoniae / Mycoplasmopsis pulmonis / Oceanobacillus iheyensis / Staphylococcus aureus / Staphylococcus epidermidis / Streptococcus agalactiae / Streptococcus mutans / Streptococcus pneumoniae / Streptococcus pyogenes / Ureaplasma urealyticum: studied in [Monnet 2004]
Application in Borreliella burgdorferi / Caldanaerobacter subterraneus subsp. tengcongensis / Caldicellulosiruptor saccharolyticus / Chlamydia muridarum / Chlamydia pneumoniae / Chlamydia trachomatis / Clostridium perfringens / Deinococcus radiodurans / Fusobacterium nucleatum / Halobacterium sp. / Listeria innocua / Listeria monocytogenes / Mycoplasma capricolum / Mycoplasma genitalium / Mycoplasma pneumoniae / Mycoplasmopsis pulmonis / Oceanobacillus iheyensis / Staphylococcus aureus / Staphylococcus epidermidis / Streptococcus agalactiae / Streptococcus mutans / Streptococcus pneumoniae / Streptococcus pyogenes / Ureaplasma urealyticum: overexpression in Bacillus subtilis inhibits sporulation initiation [Monnet 2004]
Names used in Borreliella burgdorferi / Caldanaerobacter subterraneus subsp. tengcongensis / Caldicellulosiruptor saccharolyticus / Chlamydia muridarum / Chlamydia pneumoniae / Chlamydia trachomatis / Clostridium perfringens / Deinococcus radiodurans / Fusobacterium nucleatum / Halobacterium sp. / Listeria innocua / Listeria monocytogenes / Mycoplasma capricolum / Mycoplasma genitalium / Mycoplasma pneumoniae / Mycoplasmopsis pulmonis / Oceanobacillus iheyensis / Staphylococcus aureus / Staphylococcus epidermidis / Streptococcus agalactiae / Streptococcus mutans / Streptococcus pneumoniae / Streptococcus pyogenes / Ureaplasma urealyticum: PepF [Monnet 2004]

Protein in Geobacillus thermoleovorans DSM 15325: W5RWH8 (formerly Geobacillus lituanicus DSM 15325, gene GT-SM3B) [Jasilionis 2015]
Substrates and products in Geobacillus thermoleovorans DSM 15325: carbobenzoxy-Gly-Pro-Gly-Gly-Pro-Ala + H2O -> ? [Jasilionis 2015]; the enzyme shows hydrolytic activity against short-chain collagenous peptides, gelatin-derived oligopeptides, type I collagen-derived oligopeptides, and raw collagen extract oligopeptides [Jasilionis 2015]

Protein in Bacillus anthracis / Bacillus licheniformis / Halalkalibacterium halodurans / Streptococcus thermophilus: studied in [Monnet 2004]
Names used in Bacillus anthracis / Bacillus licheniformis / Halalkalibacterium halodurans / Streptococcus thermophilus: PepF [Monnet 2004]

Protein in Halobacterium sp. NRC-1: studied in [Monnet 2004]

Protein in Aeromonas hydrophila NJ-35: studied in [Du 2016]

References:
[Braz 2002] Braz, V.S.; Lang, E.A.S.; Marques, M.V. Cloning and characterization of the gene encoding the PepF endopeptidase from the aquatic bacterium Caulobacter crescentus (2002), Braz. J. Microbiol., 33, 84-91.
[Monnet 1994] Monnet, V.; Nardi, M.; Chopin, A.; Chopin, M.C.; Gripon, J.C. Biochemical and genetic characterization of PepF, an oligopeptidase from Lactococcus lactis (1994), J. Biol. Chem., 269, 32070-32076.
[Chao 2006] Chao, S.H.; Cheng, T.H.; Shaw, C.Y.; Lee, M.H.; Hsu, Y.H.; Tsai, Y.C. Characterization of a novel PepF-like oligopeptidase secreted by Bacillus amyloliquefaciens 23-7A (2006), Appl. Environ. Microbiol., 72, 968-971.
[Monnet 2004] Monnet, V. Oligopeptidase F (2004), Handbook of Proteolytic Enzymes(Barrett,A. J. ,Rawlings,N. D. ,Woessner,J. F. ,Eds. )Academic Press, 1, 369-370.
[Jasilionis 2015] Jasilionis, A.; Kuisiene, N. Characterization of the novel thermostable oligopeptidase from Geobacillus thermoleovorans DSM 15325 (2015), J. Microbiol. Biotechnol., 25, 1070-1083.
[Du 2016] Du, H.; Pang, M.; Dong, Y.; Wu, Y.; Wang, N.; Liu, J.; Awan, F.; Lu, C.; Liu, Y. Identification and characterization of an Aeromonas hydrophila oligopeptidase gene pepF negatively related to biofilm formation (2016), Front. Microbiol., 7, 1497 .